Ortholog: condensin-2 complex subunit D3
KEGG ortholog K11491
Symbol: NCAPD3

[Diseases]
* Primary microcephaly (H00269)

[Functional classification]
* KEGG Orthology (KO) > Brite Hierarchies > Protein families: genetic information processing > Chromosome and associated proteins
* Chromosome and associated proteins > Eukaryotic type > Chromosome condensation proteins > Condensin II

[Genes in model organisms]
* Homo sapiens (human): NCAPD3
* Mus musculus (house mouse): Ncapd3
* Drosophila melanogaster (fruit fly): Cap-D3
* Caenorhabditis elegans (nematode): hcp-6
* Arabidopsis thaliana (thale cress): AT4G15890
* Rattus norvegicus (rat): Ncapd3
* Danio rerio (zebrafish): ncapd3
* Oryza sativa japonica (Japanese rice): 4352458

[References]
* Ono T et al. Differential contributions of condensin I and condensin II to mitotic chromosome architecture in vertebrate cells. Cell 115:109-21 (2003) doi:10.1016/S0092-8674(03)00724-4
